Type V
Organism: Homo sapiens
Source: UniProt family, subfamily

Members (5):
- ATP13A1, ATP13A2, ATP13A3, ATP13A4, ATP13A5